IL19: innate immunity interactions
Curated in InnateDB. Organism: Homo sapiens.

STAT6 physically associates with IL19 promoter (physical association; IL19 DNA). chromatin immunoprecipitation assay, epithelial cell, bronchial epithelial cell line, PMID 18539194